Reaction: 1,2-Diacyl-sn-glycerol(16:0/16:1(9Z)) (MNXM1091511) + Phosphatidylethanolamine(14:0/16:0) (MNXM1093835) = Triacylglycerol (16:0/16:1(9Z)/16:0) (MNXM1094176) + 1-tetradecanoyl-sn-glycero-3-phosphoethanolamine (MNXM1369092)
Not balanced or not checked.

The same reaction in each source database:
- BiGG: 1-Acyl-sn-glycero-3-phosphoethanolamine (n-C14:0) + Triacylglycerol (16:0/16:1(9Z)/16:0) = 1,2-Diacyl-sn-glycerol(16:0/16:1(9Z)) + Phosphatidylethanolamine(14:0/16:0)

Names: Phospholipid: diacylglycerol acyltransferase (16:0/16:1(9Z)/16:0)

Source identifiers: BiGG PLDAGAT_PALM_HDE_PALM_PE_9_c
MetaNetX MNXR162027
